MNXR137704: Isoprene diffusion

Reaction: isoprene [side 1] = isoprene [side 2]
Mass and charge balanced. Transport between compartments.
Compounds:
- isoprene (MNXM3288; chebi:35194), C5H8, charge 0, SMILES C=CC(=C)C

The same reaction in each source database:
- ModelSEED rxn13765 (Isoprene diffusion): Isoprene [outside] = Isoprene [inside]
